Acepromazine (INN)
KEGG drug D07065
Also called: Concentrat vo34 (TN)

[Properties]
- Formula: C19H22N2OS
- Exact mass: 326.1453
- Mol weight: 326.46

[Efficacy]
- Sedative-hypnotic (veterinary)

[Targets]
- DRD2
- DRD1

[Pathways of the targets]
- Neuroactive ligand-receptor interaction (hsa04080)
- Dopaminergic synapse (hsa04728)

[Class]
- Neuropsychiatric agent
- DG03200  Antipsychotic agent
- DG01905  Phenothiazine antipsychotics

[Classification]
- Anatomical Therapeutic Chemical (ATC) classification > N NERVOUS SYSTEM > N05 PSYCHOLEPTICS > N05A ANTIPSYCHOTICS > N05AA Phenothiazines with aliphatic side-chain > N05AA04 Acepromazine
- Drug groups > Neuropsychiatric agent > DG03200  Antipsychotic agent > DG01905  Phenothiazine antipsychotics > DG00870  Acepromazine
- Target-based classification of drugs > G Protein-coupled receptors > Rhodopsin family > Dopamine > DRD1
- Target-based classification of drugs > G Protein-coupled receptors > Rhodopsin family > Dopamine > DRD2

[Comment]
- Phenothiazine derivative
- ATC code: N05AA04
- Chemical structure group: DG00870

[Cross-references]
- CAS: 61-00-7
- PubChem: 51091407
- PDB-CCD: PMZ[PDBj]
- LigandBox: D07065
- NIKKAJI: J4.812G
